musk ketone
Dreissena polymorpha, Comparative Toxicogenomics Database, MeSH C031448

Musk ketone results in decreased activity of protein:
- ABCB1 (PMID 26929997)

Interactions in context:
- [musk ketone results in decreased activity of ABCB1 protein] which results in decreased export of calcein AM (PMID 26929997)
